Reaction: D-glucose (MNXM1364061) + D-cellobiose (MNXM726888) = D-cellotriose (MNXM5664) + H2O (WATER)
Mass and charge balanced.

The same reaction in each source database:
- KEGG: Cellotriose + H2O <=> Cellobiose + D-Glucose
- ModelSEED: H2O + Cellotriose = D-Glucose + CELB

Names: cellotriose glucohydrolase; R01444; glucan 1,4-beta-glucosidase
EC numbers: 3.2.1.74 (glucan 1,4-beta-glucosidase)
Source identifiers: KEGG R01444, ModelSEED rxn01051
MetaNetX MNXR147306
